# IL6ST-JAK2-SOCS3 complex

Organism: Homo sapiens
Source: CORUM
Cell line: in vitro
Purification: affinity chromatography technology; molecular sieving
Reference: PMID 22342841

SOCS3 simultaneously binds to JAK and the cytokine receptor IL6ST leading to the suppression of cytokine signaling.

Subunits (3):
- IL6ST (interleukin 6 cytokine family signal transducer): Interleukin-6 receptor subunit beta
- JAK2 (Janus kinase 2): Tyrosine-protein kinase JAK2
- SOCS3 (suppressor of cytokine signaling 3): Suppressor of cytokine signaling 3

Synonyms: GP130-JAK2-SOCS3 complex
Functions: regulation of cytokine-mediated signaling pathway; immune response; cell surface receptor signaling pathway via JAK-STAT; cytokine-mediated signaling pathway; regulation of receptor signaling pathway via JAK-STAT; interleukin-6-mediated signaling pathway
